Colon (mucosal lining)
Organism: Homo sapiens
Source: UniProt tissue, tissue

Members (3):
1. SULT1B1, TM7SF2, ZNF324